Drug: Lobucavir (USAN/INN)
KEGG drug D04757

[Properties]
* Formula: C11H15N5O3
* Exact mass: 265.1175
* Mol weight: 265.27

[Efficacy]
* Antiviral, Reverse transcriptase inhibitor

[Targets]
* HBV reverse transcriptase
* HIV-1 reverse transcriptase

[Pathways of the targets]
* Viral genome structure (ko03230)
* Viral replication (ko03240)
* Viral life cycle - HIV-1 (ko03250)
* Hepatitis B (ko05161)

[Classification]
* Antimicrobials > Antivirals > Genome replication inhibitor > HBV reverse transcriptase inhibitor

[Cross-references]
* CAS: 127759-89-1
* PubChem: 47206573
* LigandBox: D04757
* NIKKAJI: J302.386I
